Pathway: malonyl-CoA biosynthesis
Organism: Listeria monocytogenes serovar 1/2a (strain ATCC BAA-679 / EGD-e)

Class: Lipid metabolism

Sub-pathway: malonyl-CoA from acetyl-CoA
Step 1 of 1: Acetyl-coenzyme A carboxylase carboxyl transferase subunit alpha, gene accA (lmo1572), UniProt Q8Y6V9, EC 2.1.3.15
  N(6)-carboxybiotinyl-L-lysyl-[protein] + acetyl-CoA = N(6)-biotinyl-L-lysyl-[protein] + malonyl-CoA [RHEA:54728]
  Location: Cytoplasm
  Evidence for the pathway: by sequence model
Step 1 of 1: Acetyl-coenzyme A carboxylase carboxyl transferase subunit beta, gene accD (lmo1573), UniProt Q8Y6V8, EC 2.1.3.15
  N(6)-carboxybiotinyl-L-lysyl-[protein] + acetyl-CoA = N(6)-biotinyl-L-lysyl-[protein] + malonyl-CoA [RHEA:54728]
  Cofactors: Zn(2+)
  Location: Cytoplasm
  Evidence for the pathway: by sequence model
